N-acetylneuraminate degradation in Streptococcus suis (strain 98HAH33)

Class: Amino-sugar metabolism

Sub-pathway: D-fructose 6-phosphate from N-acetylneuraminate
Step 5 of 5: Glucosamine-6-phosphate deaminase, gene nagB (SSU98_0634), UniProt A4W0A3, EC 3.5.99.6
  alpha-D-glucosamine 6-phosphate + H2O = beta-D-fructose 6-phosphate + NH4(+) [RHEA:12172]
  Function: Catalyzes the reversible isomerization-deamination of glucosamine 6-phosphate (GlcN6P) to form fructose 6-phosphate (Fru6P) and ammonium ion.
  Evidence for the pathway: by sequence model
